Phosphatidylcholine:ceramide cholinephosphotransferase 4 (gene SLS4, UniProt Q38E56, HMDBP12098); also called Ethanolamine-phosphorylceramide synthase, Sphingolipid synthase, Sphingomyelin synthase, EPC synthase, SM synthase

Organism: Trypanosoma brucei brucei TREU927
EC: 2.7.8.27
Specific function: Bidirectional lipid cholinephosphotransferase capable of converting phosphatidylcholine (PC) and ceramide to sphingomyelin (SM) and diacylglycerol (DAG) and vice versa. Direction is dependent on the relative concentrations of DAG and ceramide as phosphocholine acceptors. Directly and specifically recognizes the choline head group on the substrate. Also requires two fatty chains on the choline-P donor molecule in order to be recognized efficiently as a substrate. Does not function strictly as a SM synthase. Essential for viability of the pathogenic bloodstream stage of this human protozoan parasite and, consequently, can be considered as potential drug target (By similarity).
Domains: PAP2_C (PF14360)

Associated metabolites:
Diacylglycerol

Pathways:
sphingolipid metabolism

Gene Ontology:
Biological process: sphingomyelin biosynthetic process; ceramide biosynthetic process
Cellular component: Golgi apparatus; integral to Golgi membrane; membrane; integral to endoplasmic reticulum membrane; integral to plasma membrane
Molecular function: kinase activity; ceramide cholinephosphotransferase activity; sphingomyelin synthase activity; ethanolaminephosphotransferase activity

References:
PMID 16020726